hsa-miR-6832-5p
Homo sapiens, miRTarBase

Content: experimentally tested microRNA to target interactions; genes are those of the organism named

Weak evidence from HITS-CLIP, PMID 19536157 (3):
- ZNF724 (zinc finger protein 724)
- PRRC1 (proline rich coiled-coil 1)
- ARPC2 (actin related protein 2/3 complex subunit 2)

Weak evidence from HITS-CLIP, PMID 21572407 (2):
NCBP2, PRIMA1

Weak evidence from HITS-CLIP, PMID 23313552 (9):
- AKAP6 (A-kinase anchoring protein 6)
- CACNG8 (calcium voltage-gated channel auxiliary subunit gamma 8)
- GPR156 (G protein-coupled receptor 156)
- HEATR5A (HEAT repeat containing 5A)
- LARS1 (leucyl-tRNA synthetase 1)
- MIOX (myo-inositol oxygenase)
- TRAT1 (T cell receptor associated transmembrane adaptor 1)
- ZNF208 (zinc finger protein 208)
- ZNF70 (zinc finger protein 70)

Weak evidence from HITS-CLIP, PMID 23706177 (1):
CPA4

Weak evidence from HITS-CLIP, PMID 23824327 (71):
- KREMEN1 (kringle containing transmembrane protein 1)
- TSPAN14 (tetraspanin 14)
- FAHD1 (FAH domain containing oxaloacetate decarboxylase 1)
- MINDY1 (MINDY lysine 48 deubiquitinase 1)
- MYOZ2 (myozenin 2)
- GTF2H3 (general transcription factor IIH subunit 3)
- C6orf89 (chromosome 6 open reading frame 89)
- BACE2 (beta-secretase 2)
- LRRC57 (leucine rich repeat containing 57)
- TAOK1 (TAO kinase 1)
- TNNC1 (troponin C1, slow skeletal and cardiac type)
- ART4 (ADP-ribosyltransferase 4 (inactive) (Dombrock blood group))
- RABL3 (RAB, member of RAS oncogene family like 3)
- RRP36 (ribosomal RNA processing 36)
- KSR2 (kinase suppressor of ras 2)
- GNE (glucosamine (UDP-N-acetyl)-2-epimerase/N-acetylmannosamine kinase)
- KLHL27 (kelch like family member 27)
- FMC1-LUC7L2 (FMC1-LUC7L2 readthrough)
- GRK3 (G protein-coupled receptor kinase 3)
- PHF20 (PHD finger protein 20)
- GDE1 (glycerophosphodiester phosphodiesterase 1)
- C6orf132 (chromosome 6 open reading frame 132)
- TMEM192 (transmembrane protein 192)
- ZMYM1 (zinc finger MYM-type containing 1)
- ZNF384 (zinc finger protein 384)
- BORCS7 (BLOC-1 related complex subunit 7)
- UTP6 (UTP6 small subunit processome component)
- PDHB (pyruvate dehydrogenase E1 subunit beta)
- YIPF4 (Yip1 domain family member 4)
- CXCR2 (C-X-C motif chemokine receptor 2)
- LUC7L2 (LUC7 like 2, pre-mRNA splicing factor)
- GUCA1B (guanylate cyclase activator 1B)
- ZNF813 (zinc finger protein 813)
- PURB (purine rich element binding protein B)
- SLC26A2 (solute carrier family 26 member 2)
- CTCFL (CCCTC-binding factor like)
- ATP5MC1 (ATP synthase membrane subunit c locus 1)
- ZNF793 (zinc finger protein 793)
- PAK3 (p21 (RAC1) activated kinase 3)
- CDKL1 (cyclin dependent kinase like 1)
- TRUB2 (TruB pseudouridine synthase family member 2)
- MICA (MHC class I polypeptide-related sequence A)
- MINDY2 (MINDY lysine 48 deubiquitinase 2)
- ODR4 (odr-4 GPCR localization factor homolog)
- CCS (copper chaperone for superoxide dismutase)
- IPO9 (importin 9)
- ZNF556 (zinc finger protein 556)
- API5 (apoptosis inhibitor 5)
- ST6GALNAC3 (ST6 N-acetylgalactosaminide alpha-2,6-sialyltransferase 3)
- LIPG (lipase G, endothelial type)
- ATP1A2 (ATPase Na+/K+ transporting subunit alpha 2)
- PPDPF (pancreatic progenitor cell differentiation and proliferation factor)
- PLIN3 (perilipin 3)
- GPKOW (G-patch domain and KOW motifs)
- WDPCP (WD repeat containing planar cell polarity effector)
- IFNAR1 (interferon alpha and beta receptor subunit 1)
- COX19 (cytochrome c oxidase assembly factor COX19)
- LYPLA1 (lysophospholipase 1)
- ERBB3 (erb-b2 receptor tyrosine kinase 3)
- DPP8 (dipeptidyl peptidase 8)
- IL36B (interleukin 36 beta)
- RNF19B (ring finger protein 19B)
- ZNF708 (zinc finger protein 708)
- ZNF878 (zinc finger protein 878)
- KIR3DX1 (killer cell immunoglobulin like receptor, three Ig domains X1 (pseudogene))
- CYP2W1 (cytochrome P450 family 2 subfamily W member 1)
- CLN8 (CLN8 transmembrane ER and ERGIC protein)
- KIAA0586 (KIAA0586)
- MAVS (mitochondrial antiviral signaling protein)
- PDF (peptide deformylase, mitochondrial)
- ZNF383 (zinc finger protein 383)

Weak evidence from HITS-CLIP, PMID 24906430 (1):
TGFBR2

Weak evidence from HITS-CLIP, PMID 27418678 (20):
APOBEC3C ARGFX C19orf47 CHST12 EPS8 ERVMER34-1 FEM1A FLVCR1 GPR155 GRIN2A MAP2K2 MLXIP OSTF1 POLL PTPN14 RAB27A TMEM245 TNC TRIM13 ZNF276

Weak evidence from PAR-CLIP, HITS-CLIP, PMID 21572407 (1):
- QNG1 (Q-nucleotide N-glycosylase 1)

Weak evidence from PAR-CLIP, PMID 20371350 (13):
ALKBH5, ATRAID, CHAF1B, CLSPN, DCAF10, GPR82, PBOV1, RPP14, SLPI, TMC5, USP25, VAMP8, ZNF431

Weak evidence from PAR-CLIP, PMID 21572407 (16):
- C8orf33 (chromosome 8 open reading frame 33)
- CGAS (cyclic GMP-AMP synthase)
- EHD3 (EH domain containing 3)
- KIAA1549 (KIAA1549)
- KPNA2 (karyopherin subunit alpha 2)
- LMTK2 (lemur tail kinase 2)
- LRRC58 (leucine rich repeat containing 58)
- NUBP1 (NUBP iron-sulfur cluster assembly factor 1, cytosolic)
- OSCAR (osteoclast associated Ig-like receptor)
- PCYT1A (phosphate cytidylyltransferase 1A, choline)
- RNF157 (ring finger protein 157)
- RNF20 (ring finger protein 20)
- SLC30A5 (solute carrier family 30 member 5)
- SNX4 (sorting nexin 4)
- ZIK1 (zinc finger protein interacting with K protein 1)
- ZNF662 (zinc finger protein 662)

Weak evidence from PAR-CLIP, PMID 22012620 (20):
- CD1D (CD1d molecule)
- CEP57L1 (centrosomal protein 57 like 1)
- CMBL (carboxymethylenebutenolidase homolog)
- COL9A2 (collagen type IX alpha 2 chain)
- EPB41L1 (erythrocyte membrane protein band 4.1 like 1)
- GJD3 (gap junction protein delta 3)
- ILDR1 (immunoglobulin like domain containing receptor 1)
- METTL8 (methyltransferase 8, tRNA N3-cytidine)
- QSER1 (glutamine and serine rich 1)
- RAB13 (RAB13, member RAS oncogene family)
- RBMS2 (RNA binding motif single stranded interacting protein 2)
- SEC14L5 (SEC14 like lipid binding 5)
- SKP1 (S-phase kinase associated protein 1)
- TADA2A (transcriptional adaptor 2A)
- TCN2 (transcobalamin 2)
- TMF1 (TATA element modulatory factor 1)
- TTR (transthyretin)
- ZFP14 (ZFP14 zinc finger protein)
- ZNF138 (zinc finger protein 138)
- ZNF621 (zinc finger protein 621)

Weak evidence from PAR-CLIP, PMID 22100165 (3):
- BACH1 (BTB domain and CNC homolog 1)
- C21orf91 (chromosome 21 open reading frame 91)
- PYGO1 (pygopus family PHD finger 1)

Weak evidence from PAR-CLIP, PMID 23446348 (61):
ABHD15, ALG1, ATP8B1, C15orf40, CFAP418, COQ10B, DDX19B, DEGS1, DMXL1, EFHC1, FAM120AOS, FGB, FKBP14, GDPD1, GDPGP1, GGCX, GPN2, HINFP, KCNMB1, LAYN, LYRM7, MSRB1, NDUFV3, NOA1, NPFFR1,
NTMT1, NUDT3, NWD1, OARD1, OTUD6A, PGPEP1, PHAX, PHC3, PIGP, PLEKHS1, PNPLA3, QSOX1, RAB3B, RBM4B, RSL1D1, RTF1, RTN4RL1, SAMD8, SHROOM4, SLC16A10, SLC25A45, SLC38A7, SPCS1, SPTLC2, SSBP2,
ST13, TRAF3IP2, TRIM72, TRMT10B, TRPV2, ZKSCAN4, ZMIZ2, ZNF226, ZNF366, ZNF519, ZNF8

Weak evidence from PAR-CLIP, PMID 23592263 (28):
CASKIN1, CD4, COPS7B, DAZAP2, DNAJC10, EDEM3, FRK, GPRIN3, HSP90AA1, HSP90AB1, IFRD1, IL20RB, KCTD10, MAP2K6, MAP9, NSD2, PGM2L1, PPP1R11, RBM28, RHOBTB3, RNF141, SET, SLC25A16, SOCS7, THAP1,
TNFSF9, YBX1, ZYG11B

Weak evidence from PAR-CLIP, PMID 24398324 (8):
- BAG4 (BAG cochaperone 4)
- KPNA5 (karyopherin subunit alpha 5)
- MFSD8 (major facilitator superfamily domain containing 8)
- NFATC2IP (nuclear factor of activated T cells 2 interacting protein)
- NPHP3 (nephrocystin 3)
- NSD1 (nuclear receptor binding SET domain protein 1)
- PGAM5 (PGAM family member 5, mitochondrial serine/threonine protein phosphatase)
- TMBIM6 (transmembrane BAX inhibitor motif containing 6)

Weak evidence from PAR-CLIP, PMID 26701625 (6):
HDGF, ICOSLG, IFNLR1, KIAA0513, MMACHC, TPM3

Weak evidence from PAR-CLIP, PMID 27292025 (6):
- SERPINA1 (serpin family A member 1)
- CDKN1A (cyclin dependent kinase inhibitor 1A)
- ZNF747 (zinc finger protein 747)
- MAN1A2 (mannosidase alpha class 1A member 2)
- NBPF11 (NBPF member 11)
- PDGFB (platelet derived growth factor subunit B)
